MIR214 (Homo sapiens): relations recorded in Comparative Toxicogenomics Database
Gene-to-gene relations here were derived automatically, often by joining two papers through a shared chemical. They need not mean that one gene acts on the other.

MIR214 changes the state of CASP3 [PMID 35481549]; IL1B [PMID 35481549]; IL6 [PMID 35481549]; TNF [PMID 35481549].
MIR214 controls expression of CDIP1 [PMID 35481549]; CTNNB1 [PMID 32360864].
MIR214 has its expression controlled by ARRB1 [PMID 24334028].
MIR214 is affected by Arsenic Trioxide [PMID 22072212, 26705709]; N-methyl-4-phenylpyridinium [PMID 35481549]; Resveratrol [PMID 23557933]; Silver [PMID 24974767]; alprenolol [PMID 24334028]; bisphenol A [PMID 32360864]; carvedilol [PMID 24334028]; decabromodiphenyl ether [PMID 34166751]; hydrogen peroxide [PMID 26339600]; methamidophos [PMID 30602960]; nickel atom [PMID 25583101]; sodium arsenite [PMID 29207610].